Pathway figure: Immunosuppressive mechanisms mediated by tEVs
Paper: Mechanisms of tumor-derived extracellular vesicle-mediated immunometabolic reprogramming and immunotherapeutic resistance. Hongyue Zeng, et al. Mol Cancer. 2026;25(NA). PMC12980980, F2
Candidate Homo sapiens genes, from OCR of the figure and alias matching: MYD88, IL6, CD4, PVR, PTEN, SOCS1, SOCS3, SOCS4, SMAD2, IL10

Caption: Immunosuppressive mechanisms mediated by tEVs. tEVs employ diverse mechanisms to orchestrate immunosuppression. They directly inhibit immune cell activity by delivering specific molecules: Fas-Fas ligand (Fas-FasL) suppresses CD4⁺ T cell activation; programmed cell death protein 1-programmed death ligand 1 (PD-1-PD-L1) inhibits CD8⁺ T cell proliferation; and natural killer cell group 2D (NKG2D) ligands induce receptor internalization to impair natural killer (NK) and T cell cytotoxicity. Furthermore, tEV-associated TNF-associated apoptosis-inducing ligand (TRAIL) activates nuclear factor kappa-light-chain-enhancer of activated B cells (NF-κB) via TRAIL-receptor2 (TRAIL-R2), promoting poliovirus receptor (PVR+) macrophages which in turn suppress NK cells through T cell immunoglobulin and TIM domains (TIGIT) interaction. Simultaneously, tEVs induce immunosuppressive cells. Surface heat shock protein 72 (HSP72) engages Toll-like receptor 2 (TLR2) on myeloid-derived suppressor cells (MDSCs), triggering the myeloid differentiation factor 88-interleukin-6-signal transducer and activator of transcription 3 (MyD88-IL-6-STAT3) pathway to enhance their function. Shipped miRNAs promote alternative (M2) macrophage polarization: miR-25-3p targets phosphatase and tensin homolog (PTEN) to activate phosphatidylinositol3-kinase/protein kinase B (PI3K/AKT), while miR-29a-3p, miR-222-3p, and miR-21-3p suppress suppressor of cytokine signaling (SOCS)1, SOCS3, and SOCS4/5 respectively to activate STAT6/3 signaling. Finally, tEV-delivered transforming growth factor-β (TGF-β) and IL-10 activate small mothers against decapentaplegic (SMAD)2/3 and STAT3 to drive regulatory T cell (Treg) differentiation and suppressive capacity
